fatty acid-binding protein 3, muscle and heart
KEGG ortholog K08752
Symbol: FABP3

## Pathways
* PPAR signaling pathway (map03320)

## Functional classification
* KEGG Orthology (KO) > Brite Hierarchies > Protein families: signaling and cellular processes > Exosome
* Exosome > Exosomal proteins > Exosomal proteins of breast milk

## Genes in model organisms
* Homo sapiens (human): FABP3
* Mus musculus (house mouse): Fabp3
* Drosophila melanogaster (fruit fly): fabp
* Caenorhabditis elegans (nematode): lbp-7, lbp-8, lbp-6, lbp-5
* Rattus norvegicus (rat): Fabp3
* Danio rerio (zebrafish): fabp3, fabp4a

## References
* Storch J and Thumser AE. Tissue-specific functions in the fatty acid-binding protein family. J Biol Chem 285:32679-83 (2010) doi:10.1074/jbc.R110.135210
* Peeters RA et al. Cloning of the cDNA encoding human skeletal-muscle fatty-acid-binding protein, its peptide sequence and chromosomal localization. Biochem J 276 ( Pt 1):203-7 (1991) PMID:1710107
